One subsystem of yeast-GEM, a genome-scale metabolic model of Saccharomyces cerevisiae S288C, version 9.1.1: 170 reactions and 6 genes (part 2 of 2).

86. IPC synthase (PI (1-16:0, 2-16:1) ceramide-2 (C26)), EC 2.-.-.-
   ceramide-2 (C26) [Golgi] + 1-phosphatidyl-1D-myo-inositol (1-16:0, 2-16:1) [Golgi membrane] -> inositol-P-ceramide B (C26) [Golgi] + diglyceride (1-16:0, 2-16:1) [Golgi membrane]
   Genes: KEI1 [YDR367W] and AUR1 [YKL004W]
   Evidence: PMID 18296751, 9092515

87. MIPC synthase, EC 2.-.-.-, 2.4.-.-
   GDP-alpha-D-mannose + inositol-P-ceramide B (C26) -> GDP + H+ + mannosylinositol phosphorylceramide B (C26)  (Golgi)
   Genes: (CSG2 [YBR036C] and CSH1 [YBR161W]) or (CSG2 [YBR036C] and SUR1 [YPL057C])
   Evidence: PMID 12954640, 18296751
   Note: model.S(604,602) curated (PR #222)

88. inositolphosphotransferase (PI (1-16:0, 2-16:1) MIPC-B (C26)), EC 2.-.-.-
   mannosylinositol phosphorylceramide B (C26) [Golgi] + 1-phosphatidyl-1D-myo-inositol (1-16:0, 2-16:1) [Golgi membrane] -> inositol phosphomannosylinositol phosphoceramide B (C26) [Golgi] + diglyceride (1-16:0, 2-16:1) [Golgi membrane]
   Genes: IPT1 [YDR072C]
   Evidence: PMID 18296751, 9368028

89. inositolphosphotransferase (PI (1-16:1, 2-16:1) MIPC-B (C26)), EC 2.-.-.-
   mannosylinositol phosphorylceramide B (C26) [Golgi] + 1-phosphatidyl-1D-myo-inositol (1-16:1, 2-16:1) [Golgi membrane] -> inositol phosphomannosylinositol phosphoceramide B (C26) [Golgi] + diglyceride (1-16:1, 2-16:1) [Golgi membrane]
   Genes: IPT1 [YDR072C]
   Evidence: PMID 18296751, 9368028

90. inositolphosphotransferase (PI (1-18:0, 2-16:1) MIPC-B (C26)), EC 2.-.-.-
   mannosylinositol phosphorylceramide B (C26) [Golgi] + 1-phosphatidyl-1D-myo-inositol (1-18:0, 2-16:1) [Golgi membrane] -> inositol phosphomannosylinositol phosphoceramide B (C26) [Golgi] + diglyceride (1-18:0, 2-16:1) [Golgi membrane]
   Genes: IPT1 [YDR072C]
   Evidence: PMID 18296751, 9368028

91. inositolphosphotransferase (PI (1-18:1, 2-16:1) MIPC-B (C26)), EC 2.-.-.-
   mannosylinositol phosphorylceramide B (C26) [Golgi] + 1-phosphatidyl-1D-myo-inositol (1-18:1, 2-16:1) [Golgi membrane] -> inositol phosphomannosylinositol phosphoceramide B (C26) [Golgi] + diglyceride (1-18:1, 2-16:1) [Golgi membrane]
   Genes: IPT1 [YDR072C]
   Evidence: PMID 18296751, 9368028

92. inositolphosphotransferase (PI (1-16:0, 2-18:1) MIPC-B (C26)), EC 2.-.-.-
   mannosylinositol phosphorylceramide B (C26) [Golgi] + 1-phosphatidyl-1D-myo-inositol (1-16:0, 2-18:1) [Golgi membrane] -> inositol phosphomannosylinositol phosphoceramide B (C26) [Golgi] + diglyceride (1-16:0, 2-18:1) [Golgi membrane]
   Genes: IPT1 [YDR072C]
   Evidence: PMID 18296751, 9368028

93. inositolphosphotransferase (PI (1-16:1, 2-18:1) MIPC-B (C26)), EC 2.-.-.-
   mannosylinositol phosphorylceramide B (C26) [Golgi] + 1-phosphatidyl-1D-myo-inositol (1-16:1, 2-18:1) [Golgi membrane] -> inositol phosphomannosylinositol phosphoceramide B (C26) [Golgi] + diglyceride (1-16:1, 2-18:1) [Golgi membrane]
   Genes: IPT1 [YDR072C]
   Evidence: PMID 18296751, 9368028

94. inositolphosphotransferase (PI (1-18:0, 2-18:1) MIPC-B (C26)), EC 2.-.-.-
   mannosylinositol phosphorylceramide B (C26) [Golgi] + 1-phosphatidyl-1D-myo-inositol (1-18:0, 2-18:1) [Golgi membrane] -> inositol phosphomannosylinositol phosphoceramide B (C26) [Golgi] + diglyceride (1-18:0, 2-18:1) [Golgi membrane]
   Genes: IPT1 [YDR072C]
   Evidence: PMID 18296751, 9368028

95. inositolphosphotransferase (PI (1-18:1, 2-18:1) MIPC-B (C26)), EC 2.-.-.-
   mannosylinositol phosphorylceramide B (C26) [Golgi] + 1-phosphatidyl-1D-myo-inositol (1-18:1, 2-18:1) [Golgi membrane] -> inositol phosphomannosylinositol phosphoceramide B (C26) [Golgi] + diglyceride (1-18:1, 2-18:1) [Golgi membrane]
   Genes: IPT1 [YDR072C]
   Evidence: PMID 18296751, 9368028

96. IPC synthase (PI (1-16:1, 2-16:1) ceramide-2 (C26)), EC 2.-.-.-
   ceramide-2 (C26) [Golgi] + 1-phosphatidyl-1D-myo-inositol (1-16:1, 2-16:1) [Golgi membrane] -> inositol-P-ceramide B (C26) [Golgi] + diglyceride (1-16:1, 2-16:1) [Golgi membrane]
   Genes: KEI1 [YDR367W] and AUR1 [YKL004W]
   Evidence: PMID 18296751, 9092515

97. IPC synthase (PI (1-18:0, 2-16:1) ceramide-2 (C26)), EC 2.-.-.-
   ceramide-2 (C26) [Golgi] + 1-phosphatidyl-1D-myo-inositol (1-18:0, 2-16:1) [Golgi membrane] -> inositol-P-ceramide B (C26) [Golgi] + diglyceride (1-18:0, 2-16:1) [Golgi membrane]
   Genes: KEI1 [YDR367W] and AUR1 [YKL004W]
   Evidence: PMID 18296751, 9092515

98. IPC synthase (PI (1-18:1, 2-16:1) ceramide-2 (C26)), EC 2.-.-.-
   ceramide-2 (C26) [Golgi] + 1-phosphatidyl-1D-myo-inositol (1-18:1, 2-16:1) [Golgi membrane] -> inositol-P-ceramide B (C26) [Golgi] + diglyceride (1-18:1, 2-16:1) [Golgi membrane]
   Genes: KEI1 [YDR367W] and AUR1 [YKL004W]
   Evidence: PMID 18296751, 9092515

99. IPC synthase (PI (1-16:0, 2-18:1) ceramide-2 (C26)), EC 2.-.-.-
   ceramide-2 (C26) [Golgi] + 1-phosphatidyl-1D-myo-inositol (1-16:0, 2-18:1) [Golgi membrane] -> inositol-P-ceramide B (C26) [Golgi] + diglyceride (1-16:0, 2-18:1) [Golgi membrane]
   Genes: KEI1 [YDR367W] and AUR1 [YKL004W]
   Evidence: PMID 18296751, 9092515

100. IPC synthase (PI (1-16:1, 2-18:1) ceramide-2 (C26)), EC 2.-.-.-
   ceramide-2 (C26) [Golgi] + 1-phosphatidyl-1D-myo-inositol (1-16:1, 2-18:1) [Golgi membrane] -> inositol-P-ceramide B (C26) [Golgi] + diglyceride (1-16:1, 2-18:1) [Golgi membrane]
   Genes: KEI1 [YDR367W] and AUR1 [YKL004W]
   Evidence: PMID 18296751, 9092515

101. IPC synthase (PI (1-18:0, 2-18:1) ceramide-2 (C26)), EC 2.-.-.-
   ceramide-2 (C26) [Golgi] + 1-phosphatidyl-1D-myo-inositol (1-18:0, 2-18:1) [Golgi membrane] -> inositol-P-ceramide B (C26) [Golgi] + diglyceride (1-18:0, 2-18:1) [Golgi membrane]
   Genes: KEI1 [YDR367W] and AUR1 [YKL004W]
   Evidence: PMID 18296751, 9092515

102. IPC synthase (PI (1-18:1, 2-18:1) ceramide-2 (C26)), EC 2.-.-.-
   ceramide-2 (C26) [Golgi] + 1-phosphatidyl-1D-myo-inositol (1-18:1, 2-18:1) [Golgi membrane] -> inositol-P-ceramide B (C26) [Golgi] + diglyceride (1-18:1, 2-18:1) [Golgi membrane]
   Genes: KEI1 [YDR367W] and AUR1 [YKL004W]
   Evidence: PMID 18296751, 9092515

103. IPC synthase (PI (1-16:0, 2-16:1) ceramide-3 (C24)), EC 2.-.-.-
   ceramide-3 (C24) [Golgi] + 1-phosphatidyl-1D-myo-inositol (1-16:0, 2-16:1) [Golgi membrane] -> inositol-P-ceramide C (C24) [Golgi] + diglyceride (1-16:0, 2-16:1) [Golgi membrane]
   Genes: KEI1 [YDR367W] and AUR1 [YKL004W]
   Evidence: PMID 18296751, 9092515

104. MIPC synthase, EC 2.-.-.-, 2.4.-.-
   GDP-alpha-D-mannose + inositol-P-ceramide C (C24) -> GDP + H+ + mannosylinositol phosphorylceramide C (C24)  (Golgi)
   Genes: (CSG2 [YBR036C] and CSH1 [YBR161W]) or (CSG2 [YBR036C] and SUR1 [YPL057C])
   Evidence: PMID 12954640, 18296751
   Note: model.S(604,603) curated (PR #222)

105. inositolphosphotransferase (PI (1-16:0, 2-16:1) MIPC-C (C24)), EC 2.-.-.-
   mannosylinositol phosphorylceramide C (C24) [Golgi] + 1-phosphatidyl-1D-myo-inositol (1-16:0, 2-16:1) [Golgi membrane] -> inositol phosphomannosylinositol phosphoceramide C (C24) [Golgi] + diglyceride (1-16:0, 2-16:1) [Golgi membrane]
   Genes: IPT1 [YDR072C]
   Evidence: PMID 18296751, 9368028

106. inositolphosphotransferase (PI (1-16:1, 2-16:1) MIPC-C (C24)), EC 2.-.-.-
   mannosylinositol phosphorylceramide C (C24) [Golgi] + 1-phosphatidyl-1D-myo-inositol (1-16:1, 2-16:1) [Golgi membrane] -> inositol phosphomannosylinositol phosphoceramide C (C24) [Golgi] + diglyceride (1-16:1, 2-16:1) [Golgi membrane]
   Genes: IPT1 [YDR072C]
   Evidence: PMID 18296751, 9368028

107. inositolphosphotransferase (PI (1-18:0, 2-16:1) MIPC-C (C24)), EC 2.-.-.-
   mannosylinositol phosphorylceramide C (C24) [Golgi] + 1-phosphatidyl-1D-myo-inositol (1-18:0, 2-16:1) [Golgi membrane] -> inositol phosphomannosylinositol phosphoceramide C (C24) [Golgi] + diglyceride (1-18:0, 2-16:1) [Golgi membrane]
   Genes: IPT1 [YDR072C]
   Evidence: PMID 18296751, 9368028

108. inositolphosphotransferase (PI (1-18:1, 2-16:1) MIPC-C (C24)), EC 2.-.-.-
   mannosylinositol phosphorylceramide C (C24) [Golgi] + 1-phosphatidyl-1D-myo-inositol (1-18:1, 2-16:1) [Golgi membrane] -> inositol phosphomannosylinositol phosphoceramide C (C24) [Golgi] + diglyceride (1-18:1, 2-16:1) [Golgi membrane]
   Genes: IPT1 [YDR072C]
   Evidence: PMID 18296751, 9368028

109. inositolphosphotransferase (PI (1-16:0, 2-18:1) MIPC-C (C24)), EC 2.-.-.-
   mannosylinositol phosphorylceramide C (C24) [Golgi] + 1-phosphatidyl-1D-myo-inositol (1-16:0, 2-18:1) [Golgi membrane] -> inositol phosphomannosylinositol phosphoceramide C (C24) [Golgi] + diglyceride (1-16:0, 2-18:1) [Golgi membrane]
   Genes: IPT1 [YDR072C]
   Evidence: PMID 18296751, 9368028

110. inositolphosphotransferase (PI (1-16:1, 2-18:1) MIPC-C (C24)), EC 2.-.-.-
   mannosylinositol phosphorylceramide C (C24) [Golgi] + 1-phosphatidyl-1D-myo-inositol (1-16:1, 2-18:1) [Golgi membrane] -> inositol phosphomannosylinositol phosphoceramide C (C24) [Golgi] + diglyceride (1-16:1, 2-18:1) [Golgi membrane]
   Genes: IPT1 [YDR072C]
   Evidence: PMID 18296751, 9368028

111. inositolphosphotransferase (PI (1-18:0, 2-18:1) MIPC-C (C24)), EC 2.-.-.-
   mannosylinositol phosphorylceramide C (C24) [Golgi] + 1-phosphatidyl-1D-myo-inositol (1-18:0, 2-18:1) [Golgi membrane] -> inositol phosphomannosylinositol phosphoceramide C (C24) [Golgi] + diglyceride (1-18:0, 2-18:1) [Golgi membrane]
   Genes: IPT1 [YDR072C]
   Evidence: PMID 18296751, 9368028

112. inositolphosphotransferase (PI (1-18:1, 2-18:1) MIPC-C (C24)), EC 2.-.-.-
   mannosylinositol phosphorylceramide C (C24) [Golgi] + 1-phosphatidyl-1D-myo-inositol (1-18:1, 2-18:1) [Golgi membrane] -> inositol phosphomannosylinositol phosphoceramide C (C24) [Golgi] + diglyceride (1-18:1, 2-18:1) [Golgi membrane]
   Genes: IPT1 [YDR072C]
   Evidence: PMID 18296751, 9368028

113. IPC synthase (PI (1-16:1, 2-16:1) ceramide-3 (C24)), EC 2.-.-.-
   ceramide-3 (C24) [Golgi] + 1-phosphatidyl-1D-myo-inositol (1-16:1, 2-16:1) [Golgi membrane] -> inositol-P-ceramide C (C24) [Golgi] + diglyceride (1-16:1, 2-16:1) [Golgi membrane]
   Genes: KEI1 [YDR367W] and AUR1 [YKL004W]
   Evidence: PMID 18296751, 9092515

114. IPC synthase (PI (1-18:0, 2-16:1) ceramide-3 (C24)), EC 2.-.-.-
   ceramide-3 (C24) [Golgi] + 1-phosphatidyl-1D-myo-inositol (1-18:0, 2-16:1) [Golgi membrane] -> inositol-P-ceramide C (C24) [Golgi] + diglyceride (1-18:0, 2-16:1) [Golgi membrane]
   Genes: KEI1 [YDR367W] and AUR1 [YKL004W]
   Evidence: PMID 18296751, 9092515

115. IPC synthase (PI (1-18:1, 2-16:1) ceramide-3 (C24)), EC 2.-.-.-
   ceramide-3 (C24) [Golgi] + 1-phosphatidyl-1D-myo-inositol (1-18:1, 2-16:1) [Golgi membrane] -> inositol-P-ceramide C (C24) [Golgi] + diglyceride (1-18:1, 2-16:1) [Golgi membrane]
   Genes: KEI1 [YDR367W] and AUR1 [YKL004W]
   Evidence: PMID 18296751, 9092515

116. IPC synthase (PI (1-16:0, 2-18:1) ceramide-3 (C24)), EC 2.-.-.-
   ceramide-3 (C24) [Golgi] + 1-phosphatidyl-1D-myo-inositol (1-16:0, 2-18:1) [Golgi membrane] -> inositol-P-ceramide C (C24) [Golgi] + diglyceride (1-16:0, 2-18:1) [Golgi membrane]
   Genes: KEI1 [YDR367W] and AUR1 [YKL004W]
   Evidence: PMID 18296751, 9092515

117. IPC synthase (PI (1-16:1, 2-18:1) ceramide-3 (C24)), EC 2.-.-.-
   ceramide-3 (C24) [Golgi] + 1-phosphatidyl-1D-myo-inositol (1-16:1, 2-18:1) [Golgi membrane] -> inositol-P-ceramide C (C24) [Golgi] + diglyceride (1-16:1, 2-18:1) [Golgi membrane]
   Genes: KEI1 [YDR367W] and AUR1 [YKL004W]
   Evidence: PMID 18296751, 9092515

118. IPC synthase (PI (1-18:0, 2-18:1) ceramide-3 (C24)), EC 2.-.-.-
   ceramide-3 (C24) [Golgi] + 1-phosphatidyl-1D-myo-inositol (1-18:0, 2-18:1) [Golgi membrane] -> inositol-P-ceramide C (C24) [Golgi] + diglyceride (1-18:0, 2-18:1) [Golgi membrane]
   Genes: KEI1 [YDR367W] and AUR1 [YKL004W]
   Evidence: PMID 18296751, 9092515

119. IPC synthase (PI (1-18:1, 2-18:1) ceramide-3 (C24)), EC 2.-.-.-
   ceramide-3 (C24) [Golgi] + 1-phosphatidyl-1D-myo-inositol (1-18:1, 2-18:1) [Golgi membrane] -> inositol-P-ceramide C (C24) [Golgi] + diglyceride (1-18:1, 2-18:1) [Golgi membrane]
   Genes: KEI1 [YDR367W] and AUR1 [YKL004W]
   Evidence: PMID 18296751, 9092515

120. IPC synthase (PI (1-16:0, 2-16:1) ceramide-3 (C26)), EC 2.-.-.-
   ceramide-3 (C26) [Golgi] + 1-phosphatidyl-1D-myo-inositol (1-16:0, 2-16:1) [Golgi membrane] -> inositol-P-ceramide C (C26) [Golgi] + diglyceride (1-16:0, 2-16:1) [Golgi membrane]
   Genes: KEI1 [YDR367W] and AUR1 [YKL004W]
   Evidence: PMID 18296751, 9092515

121. MIPC synthase, EC 2.-.-.-, 2.4.-.-
   GDP-alpha-D-mannose + inositol-P-ceramide C (C26) -> GDP + H+ + mannosylinositol phosphorylceramide C (C26)  (Golgi)
   Genes: (CSG2 [YBR036C] and CSH1 [YBR161W]) or (CSG2 [YBR036C] and SUR1 [YPL057C])
   Evidence: PMID 12954640, 18296751
   Note: model.S(604,604) curated (PR #222)

122. inositolphosphotransferase (PI (1-16:0, 2-16:1) MIPC-C (C26)), EC 2.-.-.-
   mannosylinositol phosphorylceramide C (C26) [Golgi] + 1-phosphatidyl-1D-myo-inositol (1-16:0, 2-16:1) [Golgi membrane] -> inositol phosphomannosylinositol phosphoceramide C (C26) [Golgi] + diglyceride (1-16:0, 2-16:1) [Golgi membrane]
   Genes: IPT1 [YDR072C]
   Evidence: PMID 18296751, 9368028

123. inositolphosphotransferase (PI (1-16:1, 2-16:1) MIPC-C (C26)), EC 2.-.-.-
   mannosylinositol phosphorylceramide C (C26) [Golgi] + 1-phosphatidyl-1D-myo-inositol (1-16:1, 2-16:1) [Golgi membrane] -> inositol phosphomannosylinositol phosphoceramide C (C26) [Golgi] + diglyceride (1-16:1, 2-16:1) [Golgi membrane]
   Genes: IPT1 [YDR072C]
   Evidence: PMID 18296751, 9368028

124. inositolphosphotransferase (PI (1-18:0, 2-16:1) MIPC-C (C26)), EC 2.-.-.-
   mannosylinositol phosphorylceramide C (C26) [Golgi] + 1-phosphatidyl-1D-myo-inositol (1-18:0, 2-16:1) [Golgi membrane] -> inositol phosphomannosylinositol phosphoceramide C (C26) [Golgi] + diglyceride (1-18:0, 2-16:1) [Golgi membrane]
   Genes: IPT1 [YDR072C]
   Evidence: PMID 18296751, 9368028

125. inositolphosphotransferase (PI (1-18:1, 2-16:1) MIPC-C (C26)), EC 2.-.-.-
   mannosylinositol phosphorylceramide C (C26) [Golgi] + 1-phosphatidyl-1D-myo-inositol (1-18:1, 2-16:1) [Golgi membrane] -> inositol phosphomannosylinositol phosphoceramide C (C26) [Golgi] + diglyceride (1-18:1, 2-16:1) [Golgi membrane]
   Genes: IPT1 [YDR072C]
   Evidence: PMID 18296751, 9368028

126. inositolphosphotransferase (PI (1-16:0, 2-18:1) MIPC-C (C26)), EC 2.-.-.-
   mannosylinositol phosphorylceramide C (C26) [Golgi] + 1-phosphatidyl-1D-myo-inositol (1-16:0, 2-18:1) [Golgi membrane] -> inositol phosphomannosylinositol phosphoceramide C (C26) [Golgi] + diglyceride (1-16:0, 2-18:1) [Golgi membrane]
   Genes: IPT1 [YDR072C]
   Evidence: PMID 18296751, 9368028

127. inositolphosphotransferase (PI (1-16:1, 2-18:1) MIPC-C (C26)), EC 2.-.-.-
   mannosylinositol phosphorylceramide C (C26) [Golgi] + 1-phosphatidyl-1D-myo-inositol (1-16:1, 2-18:1) [Golgi membrane] -> inositol phosphomannosylinositol phosphoceramide C (C26) [Golgi] + diglyceride (1-16:1, 2-18:1) [Golgi membrane]
   Genes: IPT1 [YDR072C]
   Evidence: PMID 18296751, 9368028

128. inositolphosphotransferase (PI (1-18:0, 2-18:1) MIPC-C (C26)), EC 2.-.-.-
   mannosylinositol phosphorylceramide C (C26) [Golgi] + 1-phosphatidyl-1D-myo-inositol (1-18:0, 2-18:1) [Golgi membrane] -> inositol phosphomannosylinositol phosphoceramide C (C26) [Golgi] + diglyceride (1-18:0, 2-18:1) [Golgi membrane]
   Genes: IPT1 [YDR072C]
   Evidence: PMID 18296751, 9368028

129. inositolphosphotransferase (PI (1-18:1, 2-18:1) MIPC-C (C26)), EC 2.-.-.-
   mannosylinositol phosphorylceramide C (C26) [Golgi] + 1-phosphatidyl-1D-myo-inositol (1-18:1, 2-18:1) [Golgi membrane] -> inositol phosphomannosylinositol phosphoceramide C (C26) [Golgi] + diglyceride (1-18:1, 2-18:1) [Golgi membrane]
   Genes: IPT1 [YDR072C]
   Evidence: PMID 18296751, 9368028

130. IPC synthase (PI (1-16:1, 2-16:1) ceramide-3 (C26)), EC 2.-.-.-
   ceramide-3 (C26) [Golgi] + 1-phosphatidyl-1D-myo-inositol (1-16:1, 2-16:1) [Golgi membrane] -> inositol-P-ceramide C (C26) [Golgi] + diglyceride (1-16:1, 2-16:1) [Golgi membrane]
   Genes: KEI1 [YDR367W] and AUR1 [YKL004W]
   Evidence: PMID 18296751, 9092515

131. IPC synthase (PI (1-18:0, 2-16:1) ceramide-3 (C26)), EC 2.-.-.-
   ceramide-3 (C26) [Golgi] + 1-phosphatidyl-1D-myo-inositol (1-18:0, 2-16:1) [Golgi membrane] -> inositol-P-ceramide C (C26) [Golgi] + diglyceride (1-18:0, 2-16:1) [Golgi membrane]
   Genes: KEI1 [YDR367W] and AUR1 [YKL004W]
   Evidence: PMID 18296751, 9092515

132. IPC synthase (PI (1-18:1, 2-16:1) ceramide-3 (C26)), EC 2.-.-.-
   ceramide-3 (C26) [Golgi] + 1-phosphatidyl-1D-myo-inositol (1-18:1, 2-16:1) [Golgi membrane] -> inositol-P-ceramide C (C26) [Golgi] + diglyceride (1-18:1, 2-16:1) [Golgi membrane]
   Genes: KEI1 [YDR367W] and AUR1 [YKL004W]
   Evidence: PMID 18296751, 9092515

133. IPC synthase (PI (1-16:0, 2-18:1) ceramide-3 (C26)), EC 2.-.-.-
   ceramide-3 (C26) [Golgi] + 1-phosphatidyl-1D-myo-inositol (1-16:0, 2-18:1) [Golgi membrane] -> inositol-P-ceramide C (C26) [Golgi] + diglyceride (1-16:0, 2-18:1) [Golgi membrane]
   Genes: KEI1 [YDR367W] and AUR1 [YKL004W]
   Evidence: PMID 18296751, 9092515

134. IPC synthase (PI (1-16:1, 2-18:1) ceramide-3 (C26)), EC 2.-.-.-
   ceramide-3 (C26) [Golgi] + 1-phosphatidyl-1D-myo-inositol (1-16:1, 2-18:1) [Golgi membrane] -> inositol-P-ceramide C (C26) [Golgi] + diglyceride (1-16:1, 2-18:1) [Golgi membrane]
   Genes: KEI1 [YDR367W] and AUR1 [YKL004W]
   Evidence: PMID 18296751, 9092515

135. IPC synthase (PI (1-18:0, 2-18:1) ceramide-3 (C26)), EC 2.-.-.-
   ceramide-3 (C26) [Golgi] + 1-phosphatidyl-1D-myo-inositol (1-18:0, 2-18:1) [Golgi membrane] -> inositol-P-ceramide C (C26) [Golgi] + diglyceride (1-18:0, 2-18:1) [Golgi membrane]
   Genes: KEI1 [YDR367W] and AUR1 [YKL004W]
   Evidence: PMID 18296751, 9092515

136. IPC synthase (PI (1-18:1, 2-18:1) ceramide-3 (C26)), EC 2.-.-.-
   ceramide-3 (C26) [Golgi] + 1-phosphatidyl-1D-myo-inositol (1-18:1, 2-18:1) [Golgi membrane] -> inositol-P-ceramide C (C26) [Golgi] + diglyceride (1-18:1, 2-18:1) [Golgi membrane]
   Genes: KEI1 [YDR367W] and AUR1 [YKL004W]
   Evidence: PMID 18296751, 9092515

137. IPC synthase (PI (1-16:0, 2-16:1) ceramide-4 (C24)), EC 2.-.-.-
   ceramide-4 (C24) [Golgi] + 1-phosphatidyl-1D-myo-inositol (1-16:0, 2-16:1) [Golgi membrane] -> inositol-P-ceramide D (C24) [Golgi] + diglyceride (1-16:0, 2-16:1) [Golgi membrane]
   Genes: KEI1 [YDR367W] and AUR1 [YKL004W]
   Evidence: PMID 18296751, 9092515

138. MIPC synthase, EC 2.-.-.-, 2.4.-.-
   GDP-alpha-D-mannose + inositol-P-ceramide D (C24) -> GDP + H+ + mannosylinositol phosphorylceramide D (C24)  (Golgi)
   Genes: (CSG2 [YBR036C] and CSH1 [YBR161W]) or (CSG2 [YBR036C] and SUR1 [YPL057C])
   Evidence: PMID 12954640, 18296751
   Note: model.S(604,605) curated (PR #222)

139. inositolphosphotransferase (PI (1-16:0, 2-16:1) MIPC-D (C24)), EC 2.-.-.-
   mannosylinositol phosphorylceramide D (C24) [Golgi] + 1-phosphatidyl-1D-myo-inositol (1-16:0, 2-16:1) [Golgi membrane] -> inositol phosphomannosylinositol phosphoceramide D (C24) [Golgi] + diglyceride (1-16:0, 2-16:1) [Golgi membrane]
   Genes: IPT1 [YDR072C]
   Evidence: PMID 18296751, 9368028

140. inositolphosphotransferase (PI (1-16:1, 2-16:1) MIPC-D (C24)), EC 2.-.-.-
   mannosylinositol phosphorylceramide D (C24) [Golgi] + 1-phosphatidyl-1D-myo-inositol (1-16:1, 2-16:1) [Golgi membrane] -> inositol phosphomannosylinositol phosphoceramide D (C24) [Golgi] + diglyceride (1-16:1, 2-16:1) [Golgi membrane]
   Genes: IPT1 [YDR072C]
   Evidence: PMID 18296751, 9368028

141. inositolphosphotransferase (PI (1-18:0, 2-16:1) MIPC-D (C24)), EC 2.-.-.-
   mannosylinositol phosphorylceramide D (C24) [Golgi] + 1-phosphatidyl-1D-myo-inositol (1-18:0, 2-16:1) [Golgi membrane] -> inositol phosphomannosylinositol phosphoceramide D (C24) [Golgi] + diglyceride (1-18:0, 2-16:1) [Golgi membrane]
   Genes: IPT1 [YDR072C]
   Evidence: PMID 18296751, 9368028

142. inositolphosphotransferase (PI (1-18:1, 2-16:1) MIPC-D (C24)), EC 2.-.-.-
   mannosylinositol phosphorylceramide D (C24) [Golgi] + 1-phosphatidyl-1D-myo-inositol (1-18:1, 2-16:1) [Golgi membrane] -> inositol phosphomannosylinositol phosphoceramide D (C24) [Golgi] + diglyceride (1-18:1, 2-16:1) [Golgi membrane]
   Genes: IPT1 [YDR072C]
   Evidence: PMID 18296751, 9368028

143. inositolphosphotransferase (PI (1-16:0, 2-18:1) MIPC-D (C24)), EC 2.-.-.-
   mannosylinositol phosphorylceramide D (C24) [Golgi] + 1-phosphatidyl-1D-myo-inositol (1-16:0, 2-18:1) [Golgi membrane] -> inositol phosphomannosylinositol phosphoceramide D (C24) [Golgi] + diglyceride (1-16:0, 2-18:1) [Golgi membrane]
   Genes: IPT1 [YDR072C]
   Evidence: PMID 18296751, 9368028

144. inositolphosphotransferase (PI (1-16:1, 2-18:1) MIPC-D (C24)), EC 2.-.-.-
   mannosylinositol phosphorylceramide D (C24) [Golgi] + 1-phosphatidyl-1D-myo-inositol (1-16:1, 2-18:1) [Golgi membrane] -> inositol phosphomannosylinositol phosphoceramide D (C24) [Golgi] + diglyceride (1-16:1, 2-18:1) [Golgi membrane]
   Genes: IPT1 [YDR072C]
   Evidence: PMID 18296751, 9368028

145. inositolphosphotransferase (PI (1-18:0, 2-18:1) MIPC-D (C24)), EC 2.-.-.-
   mannosylinositol phosphorylceramide D (C24) [Golgi] + 1-phosphatidyl-1D-myo-inositol (1-18:0, 2-18:1) [Golgi membrane] -> inositol phosphomannosylinositol phosphoceramide D (C24) [Golgi] + diglyceride (1-18:0, 2-18:1) [Golgi membrane]
   Genes: IPT1 [YDR072C]
   Evidence: PMID 18296751, 9368028

146. inositolphosphotransferase (PI (1-18:1, 2-18:1) MIPC-D (C24)), EC 2.-.-.-
   mannosylinositol phosphorylceramide D (C24) [Golgi] + 1-phosphatidyl-1D-myo-inositol (1-18:1, 2-18:1) [Golgi membrane] -> inositol phosphomannosylinositol phosphoceramide D (C24) [Golgi] + diglyceride (1-18:1, 2-18:1) [Golgi membrane]
   Genes: IPT1 [YDR072C]
   Evidence: PMID 18296751, 9368028

147. IPC synthase (PI (1-16:1, 2-16:1) ceramide-4 (C24)), EC 2.-.-.-
   ceramide-4 (C24) [Golgi] + 1-phosphatidyl-1D-myo-inositol (1-16:1, 2-16:1) [Golgi membrane] -> inositol-P-ceramide D (C24) [Golgi] + diglyceride (1-16:1, 2-16:1) [Golgi membrane]
   Genes: KEI1 [YDR367W] and AUR1 [YKL004W]
   Evidence: PMID 18296751, 9092515

148. IPC synthase (PI (1-18:0, 2-16:1) ceramide-4 (C24)), EC 2.-.-.-
   ceramide-4 (C24) [Golgi] + 1-phosphatidyl-1D-myo-inositol (1-18:0, 2-16:1) [Golgi membrane] -> inositol-P-ceramide D (C24) [Golgi] + diglyceride (1-18:0, 2-16:1) [Golgi membrane]
   Genes: KEI1 [YDR367W] and AUR1 [YKL004W]
   Evidence: PMID 18296751, 9092515

149. IPC synthase (PI (1-18:1, 2-16:1) ceramide-4 (C24)), EC 2.-.-.-
   ceramide-4 (C24) [Golgi] + 1-phosphatidyl-1D-myo-inositol (1-18:1, 2-16:1) [Golgi membrane] -> inositol-P-ceramide D (C24) [Golgi] + diglyceride (1-18:1, 2-16:1) [Golgi membrane]
   Genes: KEI1 [YDR367W] and AUR1 [YKL004W]
   Evidence: PMID 18296751, 9092515

150. IPC synthase (PI (1-16:0, 2-18:1) ceramide-4 (C24)), EC 2.-.-.-
   ceramide-4 (C24) [Golgi] + 1-phosphatidyl-1D-myo-inositol (1-16:0, 2-18:1) [Golgi membrane] -> inositol-P-ceramide D (C24) [Golgi] + diglyceride (1-16:0, 2-18:1) [Golgi membrane]
   Genes: KEI1 [YDR367W] and AUR1 [YKL004W]
   Evidence: PMID 18296751, 9092515

151. IPC synthase (PI (1-16:1, 2-18:1) ceramide-4 (C24)), EC 2.-.-.-
   ceramide-4 (C24) [Golgi] + 1-phosphatidyl-1D-myo-inositol (1-16:1, 2-18:1) [Golgi membrane] -> inositol-P-ceramide D (C24) [Golgi] + diglyceride (1-16:1, 2-18:1) [Golgi membrane]
   Genes: KEI1 [YDR367W] and AUR1 [YKL004W]
   Evidence: PMID 18296751, 9092515

152. IPC synthase (PI (1-18:0, 2-18:1) ceramide-4 (C24)), EC 2.-.-.-
   ceramide-4 (C24) [Golgi] + 1-phosphatidyl-1D-myo-inositol (1-18:0, 2-18:1) [Golgi membrane] -> inositol-P-ceramide D (C24) [Golgi] + diglyceride (1-18:0, 2-18:1) [Golgi membrane]
   Genes: KEI1 [YDR367W] and AUR1 [YKL004W]
   Evidence: PMID 18296751, 9092515

153. IPC synthase (PI (1-18:1, 2-18:1) ceramide-4 (C24)), EC 2.-.-.-
   ceramide-4 (C24) [Golgi] + 1-phosphatidyl-1D-myo-inositol (1-18:1, 2-18:1) [Golgi membrane] -> inositol-P-ceramide D (C24) [Golgi] + diglyceride (1-18:1, 2-18:1) [Golgi membrane]
   Genes: KEI1 [YDR367W] and AUR1 [YKL004W]
   Evidence: PMID 18296751, 9092515

154. IPC synthase (PI (1-16:0, 2-16:1) ceramide-4 (C26)), EC 2.-.-.-
   ceramide-4 (C26) [Golgi] + 1-phosphatidyl-1D-myo-inositol (1-16:0, 2-16:1) [Golgi membrane] -> inositol-P-ceramide D (C26) [Golgi] + diglyceride (1-16:0, 2-16:1) [Golgi membrane]
   Genes: KEI1 [YDR367W] and AUR1 [YKL004W]
   Evidence: PMID 18296751, 9092515

155. MIPC synthase, EC 2.-.-.-, 2.4.-.-
   GDP-alpha-D-mannose + inositol-P-ceramide D (C26) -> GDP + H+ + mannosylinositol phosphorylceramide D (C26)  (Golgi)
   Genes: (CSG2 [YBR036C] and CSH1 [YBR161W]) or (CSG2 [YBR036C] and SUR1 [YPL057C])
   Evidence: PMID 12954640, 18296751
   Note: model.S(604,606) curated (PR #222)

156. inositolphosphotransferase (PI (1-16:0, 2-16:1) MIPC-D (C26)), EC 2.-.-.-
   mannosylinositol phosphorylceramide D (C26) [Golgi] + 1-phosphatidyl-1D-myo-inositol (1-16:0, 2-16:1) [Golgi membrane] -> inositol phosphomannosylinositol phosphoceramide D (C26) [Golgi] + diglyceride (1-16:0, 2-16:1) [Golgi membrane]
   Genes: IPT1 [YDR072C]
   Evidence: PMID 18296751, 9368028

157. inositolphosphotransferase (PI (1-16:1, 2-16:1) MIPC-D (C26)), EC 2.-.-.-
   mannosylinositol phosphorylceramide D (C26) [Golgi] + 1-phosphatidyl-1D-myo-inositol (1-16:1, 2-16:1) [Golgi membrane] -> inositol phosphomannosylinositol phosphoceramide D (C26) [Golgi] + diglyceride (1-16:1, 2-16:1) [Golgi membrane]
   Genes: IPT1 [YDR072C]
   Evidence: PMID 18296751, 9368028

158. inositolphosphotransferase (PI (1-18:0, 2-16:1) MIPC-D (C26)), EC 2.-.-.-
   mannosylinositol phosphorylceramide D (C26) [Golgi] + 1-phosphatidyl-1D-myo-inositol (1-18:0, 2-16:1) [Golgi membrane] -> inositol phosphomannosylinositol phosphoceramide D (C26) [Golgi] + diglyceride (1-18:0, 2-16:1) [Golgi membrane]
   Genes: IPT1 [YDR072C]
   Evidence: PMID 18296751, 9368028

159. inositolphosphotransferase (PI (1-18:1, 2-16:1) MIPC-D (C26)), EC 2.-.-.-
   mannosylinositol phosphorylceramide D (C26) [Golgi] + 1-phosphatidyl-1D-myo-inositol (1-18:1, 2-16:1) [Golgi membrane] -> inositol phosphomannosylinositol phosphoceramide D (C26) [Golgi] + diglyceride (1-18:1, 2-16:1) [Golgi membrane]
   Genes: IPT1 [YDR072C]
   Evidence: PMID 18296751, 9368028

160. inositolphosphotransferase (PI (1-16:0, 2-18:1) MIPC-D (C26)), EC 2.-.-.-
   mannosylinositol phosphorylceramide D (C26) [Golgi] + 1-phosphatidyl-1D-myo-inositol (1-16:0, 2-18:1) [Golgi membrane] -> inositol phosphomannosylinositol phosphoceramide D (C26) [Golgi] + diglyceride (1-16:0, 2-18:1) [Golgi membrane]
   Genes: IPT1 [YDR072C]
   Evidence: PMID 18296751, 9368028

161. inositolphosphotransferase (PI (1-16:1, 2-18:1) MIPC-D (C26)), EC 2.-.-.-
   mannosylinositol phosphorylceramide D (C26) [Golgi] + 1-phosphatidyl-1D-myo-inositol (1-16:1, 2-18:1) [Golgi membrane] -> inositol phosphomannosylinositol phosphoceramide D (C26) [Golgi] + diglyceride (1-16:1, 2-18:1) [Golgi membrane]
   Genes: IPT1 [YDR072C]
   Evidence: PMID 18296751, 9368028

162. inositolphosphotransferase (PI (1-18:0, 2-18:1) MIPC-D (C26)), EC 2.-.-.-
   mannosylinositol phosphorylceramide D (C26) [Golgi] + 1-phosphatidyl-1D-myo-inositol (1-18:0, 2-18:1) [Golgi membrane] -> inositol phosphomannosylinositol phosphoceramide D (C26) [Golgi] + diglyceride (1-18:0, 2-18:1) [Golgi membrane]
   Genes: IPT1 [YDR072C]
   Evidence: PMID 18296751, 9368028

163. inositolphosphotransferase (PI (1-18:1, 2-18:1) MIPC-D (C26)), EC 2.-.-.-
   mannosylinositol phosphorylceramide D (C26) [Golgi] + 1-phosphatidyl-1D-myo-inositol (1-18:1, 2-18:1) [Golgi membrane] -> inositol phosphomannosylinositol phosphoceramide D (C26) [Golgi] + diglyceride (1-18:1, 2-18:1) [Golgi membrane]
   Genes: IPT1 [YDR072C]
   Evidence: PMID 18296751, 9368028

164. IPC synthase (PI (1-16:1, 2-16:1) ceramide-4 (C26)), EC 2.-.-.-
   ceramide-4 (C26) [Golgi] + 1-phosphatidyl-1D-myo-inositol (1-16:1, 2-16:1) [Golgi membrane] -> inositol-P-ceramide D (C26) [Golgi] + diglyceride (1-16:1, 2-16:1) [Golgi membrane]
   Genes: KEI1 [YDR367W] and AUR1 [YKL004W]
   Evidence: PMID 18296751, 9092515

165. IPC synthase (PI (1-18:0, 2-16:1) ceramide-4 (C26)), EC 2.-.-.-
   ceramide-4 (C26) [Golgi] + 1-phosphatidyl-1D-myo-inositol (1-18:0, 2-16:1) [Golgi membrane] -> inositol-P-ceramide D (C26) [Golgi] + diglyceride (1-18:0, 2-16:1) [Golgi membrane]
   Genes: KEI1 [YDR367W] and AUR1 [YKL004W]
   Evidence: PMID 18296751, 9092515

166. IPC synthase (PI (1-18:1, 2-16:1) ceramide-4 (C26)), EC 2.-.-.-
   ceramide-4 (C26) [Golgi] + 1-phosphatidyl-1D-myo-inositol (1-18:1, 2-16:1) [Golgi membrane] -> inositol-P-ceramide D (C26) [Golgi] + diglyceride (1-18:1, 2-16:1) [Golgi membrane]
   Genes: KEI1 [YDR367W] and AUR1 [YKL004W]
   Evidence: PMID 18296751, 9092515

167. IPC synthase (PI (1-16:0, 2-18:1) ceramide-4 (C26)), EC 2.-.-.-
   ceramide-4 (C26) [Golgi] + 1-phosphatidyl-1D-myo-inositol (1-16:0, 2-18:1) [Golgi membrane] -> inositol-P-ceramide D (C26) [Golgi] + diglyceride (1-16:0, 2-18:1) [Golgi membrane]
   Genes: KEI1 [YDR367W] and AUR1 [YKL004W]
   Evidence: PMID 18296751, 9092515

168. IPC synthase (PI (1-16:1, 2-18:1) ceramide-4 (C26)), EC 2.-.-.-
   ceramide-4 (C26) [Golgi] + 1-phosphatidyl-1D-myo-inositol (1-16:1, 2-18:1) [Golgi membrane] -> inositol-P-ceramide D (C26) [Golgi] + diglyceride (1-16:1, 2-18:1) [Golgi membrane]
   Genes: KEI1 [YDR367W] and AUR1 [YKL004W]
   Evidence: PMID 18296751, 9092515

169. IPC synthase (PI (1-18:0, 2-18:1) ceramide-4 (C26)), EC 2.-.-.-
   ceramide-4 (C26) [Golgi] + 1-phosphatidyl-1D-myo-inositol (1-18:0, 2-18:1) [Golgi membrane] -> inositol-P-ceramide D (C26) [Golgi] + diglyceride (1-18:0, 2-18:1) [Golgi membrane]
   Genes: KEI1 [YDR367W] and AUR1 [YKL004W]
   Evidence: PMID 18296751, 9092515

170. IPC synthase (PI (1-18:1, 2-18:1) ceramide-4 (C26)), EC 2.-.-.-
   ceramide-4 (C26) [Golgi] + 1-phosphatidyl-1D-myo-inositol (1-18:1, 2-18:1) [Golgi membrane] -> inositol-P-ceramide D (C26) [Golgi] + diglyceride (1-18:1, 2-18:1) [Golgi membrane]
   Genes: KEI1 [YDR367W] and AUR1 [YKL004W]
   Evidence: PMID 18296751, 9092515

Subsystem: Sphingoglycolipid metabolism